# C3orf22
Organism: Homo sapiens
Identifier: Q8N5N4
Protein name: Uncharacterized protein C3orf22

Regulation collected from pathway and interaction resources:
- E2F4 (Transcription factor E2F4) regulates transcription of C3orf22 [HTRIdb; PMID 17531812]

Intercellular roles and location: intracellular